Pathway: AMP biosynthesis via de novo pathway
Organism: Uncinocarpus reesii (strain UAMH 1704) (Gymnoascus siglerae)

Class: Purine metabolism

Sub-pathway: AMP from IMP
Step 1 of 2: Adenylosuccinate synthetase, gene UREG_07165, UniProt C4JYB4, EC 6.3.4.4
  IMP + L-aspartate + GTP = N(6)-(1,2-dicarboxyethyl)-AMP + GDP + phosphate + 2 H(+) [RHEA:15753]
  Cofactors: Mg(2+)
  Location: Cytoplasm
  Function: Plays an important role in the de novo pathway and in the salvage pathway of purine nucleotide biosynthesis. Catalyzes the first committed step in the biosynthesis of AMP from IMP (By similarity).
  Evidence for the pathway: by sequence model
